3-exporte proteina in Piscirickettsia salmonis
Subsystem of Fuentealb2016 - Genome-scale metabolic reconstruction (iPF215) of Piscirickettsia salmonis LF-89 (BioModels MODEL1610250000), a genome-scale metabolic model of Piscirickettsia salmonis. It holds 1 reaction.

1. rxn40_e0
   Protein biosynthesis (cpd17041_c0_c) -> Protein biosynthesis (cpd17041_e0_c)  (cytoplasm)